Dexamethasone (part 29 of 41)
Homo sapiens, Comparative Toxicogenomics Database, MeSH D003907

- [INS protein co-treated with Dexamethasone co-treated with 1-Methyl-3-isobutylxanthine co-treated with Indomethacin co-treated with bisphenol F] results in increased expression of TMEM179B mRNA (PMID 28628672)
- [INS protein co-treated with Dexamethasone co-treated with 1-Methyl-3-isobutylxanthine co-treated with Indomethacin co-treated with bisphenol F] results in increased expression of TMEM185A mRNA (PMID 28628672)
- [INS protein co-treated with Dexamethasone co-treated with 1-Methyl-3-isobutylxanthine co-treated with Indomethacin co-treated with bisphenol F] results in increased expression of TMEM200C mRNA (PMID 28628672)
- [INS protein co-treated with Dexamethasone co-treated with 1-Methyl-3-isobutylxanthine co-treated with Indomethacin co-treated with bisphenol F] results in increased expression of TMEM208 mRNA (PMID 28628672)
- [INS protein co-treated with Dexamethasone co-treated with 1-Methyl-3-isobutylxanthine co-treated with Indomethacin co-treated with bisphenol F] results in increased expression of TMEM258 mRNA (PMID 28628672)
- [INS protein co-treated with Dexamethasone co-treated with 1-Methyl-3-isobutylxanthine co-treated with Indomethacin co-treated with bisphenol F] results in increased expression of TMEM30B mRNA (PMID 28628672)
- [INS protein co-treated with Dexamethasone co-treated with 1-Methyl-3-isobutylxanthine co-treated with Indomethacin co-treated with bisphenol F] results in increased expression of TMEM50B mRNA (PMID 28628672)
- [INS protein co-treated with Dexamethasone co-treated with 1-Methyl-3-isobutylxanthine co-treated with Indomethacin co-treated with bisphenol F] results in increased expression of TMEM59 mRNA (PMID 28628672)
- [INS protein co-treated with Dexamethasone co-treated with 1-Methyl-3-isobutylxanthine co-treated with Indomethacin co-treated with bisphenol F] results in increased expression of TMTC3 mRNA (PMID 28628672)
- [INS protein co-treated with Dexamethasone co-treated with 1-Methyl-3-isobutylxanthine co-treated with Indomethacin co-treated with bisphenol F] results in increased expression of TNFAIP8 mRNA (PMID 28628672)
- [INS protein co-treated with Dexamethasone co-treated with 1-Methyl-3-isobutylxanthine co-treated with Indomethacin co-treated with bisphenol F] results in increased expression of TNFRSF11B mRNA (PMID 28628672)
- [INS protein co-treated with Dexamethasone co-treated with 1-Methyl-3-isobutylxanthine co-treated with Indomethacin co-treated with bisphenol F] results in increased expression of TNFRSF1A mRNA (PMID 28628672)
- [INS protein co-treated with Dexamethasone co-treated with 1-Methyl-3-isobutylxanthine co-treated with Indomethacin co-treated with bisphenol F] results in increased expression of TNFSF12 mRNA (PMID 28628672)
- [INS protein co-treated with Dexamethasone co-treated with 1-Methyl-3-isobutylxanthine co-treated with Indomethacin co-treated with bisphenol F] results in increased expression of TOB2 mRNA (PMID 28628672)
- [INS protein co-treated with Dexamethasone co-treated with 1-Methyl-3-isobutylxanthine co-treated with Indomethacin co-treated with bisphenol F] results in increased expression of TOP1MT mRNA (PMID 28628672)
- [INS protein co-treated with Dexamethasone co-treated with 1-Methyl-3-isobutylxanthine co-treated with Indomethacin co-treated with bisphenol F] results in increased expression of TPP1 mRNA (PMID 28628672)
- [INS protein co-treated with Dexamethasone co-treated with 1-Methyl-3-isobutylxanthine co-treated with Indomethacin co-treated with bisphenol F] results in increased expression of TPST1 mRNA (PMID 28628672)
- [INS protein co-treated with Dexamethasone co-treated with 1-Methyl-3-isobutylxanthine co-treated with Indomethacin co-treated with bisphenol F] results in increased expression of TRAPPC1 mRNA (PMID 28628672)
- [INS protein co-treated with Dexamethasone co-treated with 1-Methyl-3-isobutylxanthine co-treated with Indomethacin co-treated with bisphenol F] results in increased expression of TRAPPC2 mRNA (PMID 28628672)
- [INS protein co-treated with Dexamethasone co-treated with 1-Methyl-3-isobutylxanthine co-treated with Indomethacin co-treated with bisphenol F] results in increased expression of TRIM13 mRNA (PMID 28628672)
- [INS protein co-treated with Dexamethasone co-treated with 1-Methyl-3-isobutylxanthine co-treated with Indomethacin co-treated with bisphenol F] results in increased expression of TRIM24 mRNA (PMID 28628672)
- [INS protein co-treated with Dexamethasone co-treated with 1-Methyl-3-isobutylxanthine co-treated with Indomethacin co-treated with bisphenol F] results in increased expression of TRIM26 mRNA (PMID 28628672)
- [INS protein co-treated with Dexamethasone co-treated with 1-Methyl-3-isobutylxanthine co-treated with Indomethacin co-treated with bisphenol F] results in increased expression of TRIM32 mRNA (PMID 28628672)
- [INS protein co-treated with Dexamethasone co-treated with 1-Methyl-3-isobutylxanthine co-treated with Indomethacin co-treated with bisphenol F] results in increased expression of TRIM6 mRNA (PMID 28628672)
- [INS protein co-treated with Dexamethasone co-treated with 1-Methyl-3-isobutylxanthine co-treated with Indomethacin co-treated with bisphenol F] results in increased expression of TRIM8 mRNA (PMID 28628672)
- [INS protein co-treated with Dexamethasone co-treated with 1-Methyl-3-isobutylxanthine co-treated with Indomethacin co-treated with bisphenol F] results in increased expression of TRIP10 mRNA (PMID 28628672)
- [INS protein co-treated with Dexamethasone co-treated with 1-Methyl-3-isobutylxanthine co-treated with Indomethacin co-treated with bisphenol F] results in increased expression of TRPC1 mRNA (PMID 28628672)
- [INS protein co-treated with Dexamethasone co-treated with 1-Methyl-3-isobutylxanthine co-treated with Indomethacin co-treated with bisphenol F] results in increased expression of TSKS mRNA (PMID 28628672)
- [INS protein co-treated with Dexamethasone co-treated with 1-Methyl-3-isobutylxanthine co-treated with Indomethacin co-treated with bisphenol F] results in increased expression of TSNAX mRNA (PMID 28628672)
- [INS protein co-treated with Dexamethasone co-treated with 1-Methyl-3-isobutylxanthine co-treated with Indomethacin co-treated with bisphenol F] results in increased expression of TSPYL1 mRNA (PMID 28628672)
- [INS protein co-treated with Dexamethasone co-treated with 1-Methyl-3-isobutylxanthine co-treated with Indomethacin co-treated with bisphenol F] results in increased expression of TSPYL2 mRNA (PMID 28628672)
- [INS protein co-treated with Dexamethasone co-treated with 1-Methyl-3-isobutylxanthine co-treated with Indomethacin co-treated with bisphenol F] results in increased expression of TUSC1 mRNA (PMID 28628672)
- [INS protein co-treated with Dexamethasone co-treated with 1-Methyl-3-isobutylxanthine co-treated with Indomethacin co-treated with bisphenol F] results in increased expression of TUSC2 mRNA (PMID 28628672)
- [INS protein co-treated with Dexamethasone co-treated with 1-Methyl-3-isobutylxanthine co-treated with Indomethacin co-treated with bisphenol F] results in increased expression of TWIST2 mRNA (PMID 28628672)
- [INS protein co-treated with Dexamethasone co-treated with 1-Methyl-3-isobutylxanthine co-treated with Indomethacin co-treated with bisphenol F] results in increased expression of TXLNG mRNA (PMID 28628672)
- [INS protein co-treated with Dexamethasone co-treated with 1-Methyl-3-isobutylxanthine co-treated with Indomethacin co-treated with bisphenol F] results in increased expression of UBAP1 mRNA (PMID 28628672)
- [INS protein co-treated with Dexamethasone co-treated with 1-Methyl-3-isobutylxanthine co-treated with Indomethacin co-treated with bisphenol F] results in increased expression of UBAP2L mRNA (PMID 28628672)
- [INS protein co-treated with Dexamethasone co-treated with 1-Methyl-3-isobutylxanthine co-treated with Indomethacin co-treated with bisphenol F] results in increased expression of UBE2DNL mRNA (PMID 28628672)
- [INS protein co-treated with Dexamethasone co-treated with 1-Methyl-3-isobutylxanthine co-treated with Indomethacin co-treated with bisphenol F] results in increased expression of UBE2H mRNA (PMID 28628672)
- [INS protein co-treated with Dexamethasone co-treated with 1-Methyl-3-isobutylxanthine co-treated with Indomethacin co-treated with bisphenol F] results in increased expression of UBE2T mRNA (PMID 28628672)
- [INS protein co-treated with Dexamethasone co-treated with 1-Methyl-3-isobutylxanthine co-treated with Indomethacin co-treated with bisphenol F] results in increased expression of UBE3D mRNA (PMID 28628672)
- [INS protein co-treated with Dexamethasone co-treated with 1-Methyl-3-isobutylxanthine co-treated with Indomethacin co-treated with bisphenol F] results in increased expression of UBIAD1 mRNA (PMID 28628672)
- [INS protein co-treated with Dexamethasone co-treated with 1-Methyl-3-isobutylxanthine co-treated with Indomethacin co-treated with bisphenol F] results in increased expression of UBL7 mRNA (PMID 28628672)
- [INS protein co-treated with Dexamethasone co-treated with 1-Methyl-3-isobutylxanthine co-treated with Indomethacin co-treated with bisphenol F] results in increased expression of UNC93B1 mRNA (PMID 28628672)
- [INS protein co-treated with Dexamethasone co-treated with 1-Methyl-3-isobutylxanthine co-treated with Indomethacin co-treated with bisphenol F] results in increased expression of UQCR10 mRNA (PMID 28628672)
- [INS protein co-treated with Dexamethasone co-treated with 1-Methyl-3-isobutylxanthine co-treated with Indomethacin co-treated with bisphenol F] results in increased expression of UQCRQ mRNA (PMID 28628672)
- [INS protein co-treated with Dexamethasone co-treated with 1-Methyl-3-isobutylxanthine co-treated with Indomethacin co-treated with bisphenol F] results in increased expression of USP13 mRNA (PMID 28628672)
- [INS protein co-treated with Dexamethasone co-treated with 1-Methyl-3-isobutylxanthine co-treated with Indomethacin co-treated with bisphenol F] results in increased expression of USP15 mRNA (PMID 28628672)
- [INS protein co-treated with Dexamethasone co-treated with 1-Methyl-3-isobutylxanthine co-treated with Indomethacin co-treated with bisphenol F] results in increased expression of USP30-AS1 mRNA (PMID 28628672)
- [INS protein co-treated with Dexamethasone co-treated with 1-Methyl-3-isobutylxanthine co-treated with Indomethacin co-treated with bisphenol F] results in increased expression of USP33 mRNA (PMID 28628672)
- [INS protein co-treated with Dexamethasone co-treated with 1-Methyl-3-isobutylxanthine co-treated with Indomethacin co-treated with bisphenol F] results in increased expression of UTP15 mRNA (PMID 28628672)
- [INS protein co-treated with Dexamethasone co-treated with 1-Methyl-3-isobutylxanthine co-treated with Indomethacin co-treated with bisphenol F] results in increased expression of VAMP4 mRNA (PMID 28628672)
- [INS protein co-treated with Dexamethasone co-treated with 1-Methyl-3-isobutylxanthine co-treated with Indomethacin co-treated with bisphenol F] results in increased expression of VAPA mRNA (PMID 28628672)
- [INS protein co-treated with Dexamethasone co-treated with 1-Methyl-3-isobutylxanthine co-treated with Indomethacin co-treated with bisphenol F] results in increased expression of VEZF1 mRNA (PMID 28628672)
- [INS protein co-treated with Dexamethasone co-treated with 1-Methyl-3-isobutylxanthine co-treated with Indomethacin co-treated with bisphenol F] results in increased expression of VIPAS39 mRNA (PMID 28628672)
- [INS protein co-treated with Dexamethasone co-treated with 1-Methyl-3-isobutylxanthine co-treated with Indomethacin co-treated with bisphenol F] results in increased expression of VKORC1 mRNA (PMID 28628672)
- [INS protein co-treated with Dexamethasone co-treated with 1-Methyl-3-isobutylxanthine co-treated with Indomethacin co-treated with bisphenol F] results in increased expression of VPS25 mRNA (PMID 28628672)
- [INS protein co-treated with Dexamethasone co-treated with 1-Methyl-3-isobutylxanthine co-treated with Indomethacin co-treated with bisphenol F] results in increased expression of VPS52 mRNA (PMID 28628672)
- [INS protein co-treated with Dexamethasone co-treated with 1-Methyl-3-isobutylxanthine co-treated with Indomethacin co-treated with bisphenol F] results in increased expression of VSIR mRNA (PMID 28628672)
- [INS protein co-treated with Dexamethasone co-treated with 1-Methyl-3-isobutylxanthine co-treated with Indomethacin co-treated with bisphenol F] results in increased expression of VTI1A mRNA (PMID 28628672)
- [INS protein co-treated with Dexamethasone co-treated with 1-Methyl-3-isobutylxanthine co-treated with Indomethacin co-treated with bisphenol F] results in increased expression of VTN mRNA (PMID 28628672)
- [INS protein co-treated with Dexamethasone co-treated with 1-Methyl-3-isobutylxanthine co-treated with Indomethacin co-treated with bisphenol F] results in increased expression of WBP11 mRNA (PMID 28628672)
- [INS protein co-treated with Dexamethasone co-treated with 1-Methyl-3-isobutylxanthine co-treated with Indomethacin co-treated with bisphenol F] results in increased expression of WBP1 mRNA (PMID 28628672)
- [INS protein co-treated with Dexamethasone co-treated with 1-Methyl-3-isobutylxanthine co-treated with Indomethacin co-treated with bisphenol F] results in increased expression of WDR54 mRNA (PMID 28628672)
- [INS protein co-treated with Dexamethasone co-treated with 1-Methyl-3-isobutylxanthine co-treated with Indomethacin co-treated with bisphenol F] results in increased expression of WDR83 mRNA (PMID 28628672)
- [INS protein co-treated with Dexamethasone co-treated with 1-Methyl-3-isobutylxanthine co-treated with Indomethacin co-treated with bisphenol F] results in increased expression of WDR83OS mRNA (PMID 28628672)
- [INS protein co-treated with Dexamethasone co-treated with 1-Methyl-3-isobutylxanthine co-treated with Indomethacin co-treated with bisphenol F] results in increased expression of WIPF1 mRNA (PMID 28628672)
- [INS protein co-treated with Dexamethasone co-treated with 1-Methyl-3-isobutylxanthine co-treated with Indomethacin co-treated with bisphenol F] results in increased expression of WIPF2 mRNA (PMID 28628672)
- [INS protein co-treated with Dexamethasone co-treated with 1-Methyl-3-isobutylxanthine co-treated with Indomethacin co-treated with bisphenol F] results in increased expression of WNT3 mRNA (PMID 28628672)
- [INS protein co-treated with Dexamethasone co-treated with 1-Methyl-3-isobutylxanthine co-treated with Indomethacin co-treated with bisphenol F] results in increased expression of YAP1 mRNA (PMID 28628672)
- [INS protein co-treated with Dexamethasone co-treated with 1-Methyl-3-isobutylxanthine co-treated with Indomethacin co-treated with bisphenol F] results in increased expression of YIPF1 mRNA (PMID 28628672)
- [INS protein co-treated with Dexamethasone co-treated with 1-Methyl-3-isobutylxanthine co-treated with Indomethacin co-treated with bisphenol F] results in increased expression of YIPF3 mRNA (PMID 28628672)
- [INS protein co-treated with Dexamethasone co-treated with 1-Methyl-3-isobutylxanthine co-treated with Indomethacin co-treated with bisphenol F] results in increased expression of YPEL2 mRNA (PMID 28628672)
- [INS protein co-treated with Dexamethasone co-treated with 1-Methyl-3-isobutylxanthine co-treated with Indomethacin co-treated with bisphenol F] results in increased expression of YPEL3 mRNA (PMID 28628672)
- [INS protein co-treated with Dexamethasone co-treated with 1-Methyl-3-isobutylxanthine co-treated with Indomethacin co-treated with bisphenol F] results in increased expression of YPEL5 mRNA (PMID 28628672)
- [INS protein co-treated with Dexamethasone co-treated with 1-Methyl-3-isobutylxanthine co-treated with Indomethacin co-treated with bisphenol F] results in increased expression of YWHAEP1 mRNA (PMID 28628672)
- [INS protein co-treated with Dexamethasone co-treated with 1-Methyl-3-isobutylxanthine co-treated with Indomethacin co-treated with bisphenol F] results in increased expression of YWHAH mRNA (PMID 28628672)
- [INS protein co-treated with Dexamethasone co-treated with 1-Methyl-3-isobutylxanthine co-treated with Indomethacin co-treated with bisphenol F] results in increased expression of ZBTB4 mRNA (PMID 28628672)
- [INS protein co-treated with Dexamethasone co-treated with 1-Methyl-3-isobutylxanthine co-treated with Indomethacin co-treated with bisphenol F] results in increased expression of ZC3H11A mRNA (PMID 28628672)
- [INS protein co-treated with Dexamethasone co-treated with 1-Methyl-3-isobutylxanthine co-treated with Indomethacin co-treated with bisphenol F] results in increased expression of ZCCHC7 mRNA (PMID 28628672)
- [INS protein co-treated with Dexamethasone co-treated with 1-Methyl-3-isobutylxanthine co-treated with Indomethacin co-treated with bisphenol F] results in increased expression of ZDHHC17 mRNA (PMID 28628672)
- [INS protein co-treated with Dexamethasone co-treated with 1-Methyl-3-isobutylxanthine co-treated with Indomethacin co-treated with bisphenol F] results in increased expression of ZDHHC3 mRNA (PMID 28628672)
- [INS protein co-treated with Dexamethasone co-treated with 1-Methyl-3-isobutylxanthine co-treated with Indomethacin co-treated with bisphenol F] results in increased expression of ZDHHC9 mRNA (PMID 28628672)
- [INS protein co-treated with Dexamethasone co-treated with 1-Methyl-3-isobutylxanthine co-treated with Indomethacin co-treated with bisphenol F] results in increased expression of ZEB2 mRNA (PMID 28628672)
- [INS protein co-treated with Dexamethasone co-treated with 1-Methyl-3-isobutylxanthine co-treated with Indomethacin co-treated with bisphenol F] results in increased expression of ZFAND2A mRNA (PMID 28628672)
- [INS protein co-treated with Dexamethasone co-treated with 1-Methyl-3-isobutylxanthine co-treated with Indomethacin co-treated with bisphenol F] results in increased expression of ZFP36L2 mRNA (PMID 28628672)
- [INS protein co-treated with Dexamethasone co-treated with 1-Methyl-3-isobutylxanthine co-treated with Indomethacin co-treated with bisphenol F] results in increased expression of ZFP36 mRNA (PMID 28628672)
- [INS protein co-treated with Dexamethasone co-treated with 1-Methyl-3-isobutylxanthine co-treated with Indomethacin co-treated with bisphenol F] results in increased expression of ZFR mRNA (PMID 28628672)
- [INS protein co-treated with Dexamethasone co-treated with 1-Methyl-3-isobutylxanthine co-treated with Indomethacin co-treated with bisphenol F] results in increased expression of ZFYVE16 mRNA (PMID 28628672)
- [INS protein co-treated with Dexamethasone co-treated with 1-Methyl-3-isobutylxanthine co-treated with Indomethacin co-treated with bisphenol F] results in increased expression of ZFYVE1 mRNA (PMID 28628672)
- [INS protein co-treated with Dexamethasone co-treated with 1-Methyl-3-isobutylxanthine co-treated with Indomethacin co-treated with bisphenol F] results in increased expression of ZFYVE28 mRNA (PMID 28628672)
- [INS protein co-treated with Dexamethasone co-treated with 1-Methyl-3-isobutylxanthine co-treated with Indomethacin co-treated with bisphenol F] results in increased expression of ZMAT3 mRNA (PMID 28628672)
- [INS protein co-treated with Dexamethasone co-treated with 1-Methyl-3-isobutylxanthine co-treated with Indomethacin co-treated with bisphenol F] results in increased expression of ZMAT5 mRNA (PMID 28628672)
- [INS protein co-treated with Dexamethasone co-treated with 1-Methyl-3-isobutylxanthine co-treated with Indomethacin co-treated with bisphenol F] results in increased expression of ZMYND11 mRNA (PMID 28628672)
- [INS protein co-treated with Dexamethasone co-treated with 1-Methyl-3-isobutylxanthine co-treated with Indomethacin co-treated with bisphenol F] results in increased expression of ZNF101 mRNA (PMID 28628672)
- [INS protein co-treated with Dexamethasone co-treated with 1-Methyl-3-isobutylxanthine co-treated with Indomethacin co-treated with bisphenol F] results in increased expression of ZNF124 mRNA (PMID 28628672)
- [INS protein co-treated with Dexamethasone co-treated with 1-Methyl-3-isobutylxanthine co-treated with Indomethacin co-treated with bisphenol F] results in increased expression of ZNF189 mRNA (PMID 28628672)
- [INS protein co-treated with Dexamethasone co-treated with 1-Methyl-3-isobutylxanthine co-treated with Indomethacin co-treated with bisphenol F] results in increased expression of ZNF248 mRNA (PMID 28628672)
- [INS protein co-treated with Dexamethasone co-treated with 1-Methyl-3-isobutylxanthine co-treated with Indomethacin co-treated with bisphenol F] results in increased expression of ZNF267 mRNA (PMID 28628672)
- [INS protein co-treated with Dexamethasone co-treated with 1-Methyl-3-isobutylxanthine co-treated with Indomethacin co-treated with bisphenol F] results in increased expression of ZNF271P mRNA (PMID 28628672)
- [INS protein co-treated with Dexamethasone co-treated with 1-Methyl-3-isobutylxanthine co-treated with Indomethacin co-treated with bisphenol F] results in increased expression of ZNF292 mRNA (PMID 28628672)
- [INS protein co-treated with Dexamethasone co-treated with 1-Methyl-3-isobutylxanthine co-treated with Indomethacin co-treated with bisphenol F] results in increased expression of ZNF2 mRNA (PMID 28628672)
- [INS protein co-treated with Dexamethasone co-treated with 1-Methyl-3-isobutylxanthine co-treated with Indomethacin co-treated with bisphenol F] results in increased expression of ZNF317 mRNA (PMID 28628672)
- [INS protein co-treated with Dexamethasone co-treated with 1-Methyl-3-isobutylxanthine co-treated with Indomethacin co-treated with bisphenol F] results in increased expression of ZNF33A mRNA (PMID 28628672)
- [INS protein co-treated with Dexamethasone co-treated with 1-Methyl-3-isobutylxanthine co-treated with Indomethacin co-treated with bisphenol F] results in increased expression of ZNF358 mRNA (PMID 28628672)
- [INS protein co-treated with Dexamethasone co-treated with 1-Methyl-3-isobutylxanthine co-treated with Indomethacin co-treated with bisphenol F] results in increased expression of ZNF383 mRNA (PMID 28628672)
- [INS protein co-treated with Dexamethasone co-treated with 1-Methyl-3-isobutylxanthine co-treated with Indomethacin co-treated with bisphenol F] results in increased expression of ZNF410 mRNA (PMID 28628672)
- [INS protein co-treated with Dexamethasone co-treated with 1-Methyl-3-isobutylxanthine co-treated with Indomethacin co-treated with bisphenol F] results in increased expression of ZNF414 mRNA (PMID 28628672)
- [INS protein co-treated with Dexamethasone co-treated with 1-Methyl-3-isobutylxanthine co-treated with Indomethacin co-treated with bisphenol F] results in increased expression of ZNF518A mRNA (PMID 28628672)
- [INS protein co-treated with Dexamethasone co-treated with 1-Methyl-3-isobutylxanthine co-treated with Indomethacin co-treated with bisphenol F] results in increased expression of ZNF542P mRNA (PMID 28628672)
- [INS protein co-treated with Dexamethasone co-treated with 1-Methyl-3-isobutylxanthine co-treated with Indomethacin co-treated with bisphenol F] results in increased expression of ZNF543 mRNA (PMID 28628672)
- [INS protein co-treated with Dexamethasone co-treated with 1-Methyl-3-isobutylxanthine co-treated with Indomethacin co-treated with bisphenol F] results in increased expression of ZNF549 mRNA (PMID 28628672)
- [INS protein co-treated with Dexamethasone co-treated with 1-Methyl-3-isobutylxanthine co-treated with Indomethacin co-treated with bisphenol F] results in increased expression of ZNF564 mRNA (PMID 28628672)
- [INS protein co-treated with Dexamethasone co-treated with 1-Methyl-3-isobutylxanthine co-treated with Indomethacin co-treated with bisphenol F] results in increased expression of ZNF580 mRNA (PMID 28628672)
- [INS protein co-treated with Dexamethasone co-treated with 1-Methyl-3-isobutylxanthine co-treated with Indomethacin co-treated with bisphenol F] results in increased expression of ZNF621 mRNA (PMID 28628672)
- [INS protein co-treated with Dexamethasone co-treated with 1-Methyl-3-isobutylxanthine co-treated with Indomethacin co-treated with bisphenol F] results in increased expression of ZNF644 mRNA (PMID 28628672)
- [INS protein co-treated with Dexamethasone co-treated with 1-Methyl-3-isobutylxanthine co-treated with Indomethacin co-treated with bisphenol F] results in increased expression of ZNF688 mRNA (PMID 28628672)
- [INS protein co-treated with Dexamethasone co-treated with 1-Methyl-3-isobutylxanthine co-treated with Indomethacin co-treated with bisphenol F] results in increased expression of ZNF689 mRNA (PMID 28628672)
- [INS protein co-treated with Dexamethasone co-treated with 1-Methyl-3-isobutylxanthine co-treated with Indomethacin co-treated with bisphenol F] results in increased expression of ZNF706 mRNA (PMID 28628672)
- [INS protein co-treated with Dexamethasone co-treated with 1-Methyl-3-isobutylxanthine co-treated with Indomethacin co-treated with bisphenol F] results in increased expression of ZNF70 mRNA (PMID 28628672)
- [INS protein co-treated with Dexamethasone co-treated with 1-Methyl-3-isobutylxanthine co-treated with Indomethacin co-treated with bisphenol F] results in increased expression of ZNF713 mRNA (PMID 28628672)
- [INS protein co-treated with Dexamethasone co-treated with 1-Methyl-3-isobutylxanthine co-treated with Indomethacin co-treated with bisphenol F] results in increased expression of ZNF731P mRNA (PMID 28628672)
- [INS protein co-treated with Dexamethasone co-treated with 1-Methyl-3-isobutylxanthine co-treated with Indomethacin co-treated with bisphenol F] results in increased expression of ZNF761 mRNA (PMID 28628672)
- [INS protein co-treated with Dexamethasone co-treated with 1-Methyl-3-isobutylxanthine co-treated with Indomethacin co-treated with bisphenol F] results in increased expression of ZNF787 mRNA (PMID 28628672)
- [INS protein co-treated with Dexamethasone co-treated with 1-Methyl-3-isobutylxanthine co-treated with Indomethacin co-treated with bisphenol F] results in increased expression of ZNHIT3 mRNA (PMID 28628672)
- [INS protein co-treated with Dexamethasone co-treated with 1-Methyl-3-isobutylxanthine co-treated with Indomethacin co-treated with bisphenol F] results in increased expression of ZSCAN9 mRNA (PMID 28628672)
- [INS protein co-treated with Dexamethasone co-treated with 1-Methyl-3-isobutylxanthine co-treated with Indomethacin co-treated with bisphenol S] affects the expression of MMP19 mRNA (PMID 28628672)
- [INS protein co-treated with Dexamethasone co-treated with 1-Methyl-3-isobutylxanthine co-treated with Indomethacin co-treated with bisphenol S] results in decreased expression of ITGA5 mRNA (PMID 28628672)
- [INS protein co-treated with Dexamethasone co-treated with 1-Methyl-3-isobutylxanthine co-treated with Indomethacin co-treated with bisphenol S] results in decreased expression of ITIH4 mRNA (PMID 28628672)
- [INS protein co-treated with Dexamethasone co-treated with 1-Methyl-3-isobutylxanthine co-treated with Indomethacin co-treated with bisphenol S] results in decreased expression of ITPKC mRNA (PMID 28628672)
- [INS protein co-treated with Dexamethasone co-treated with 1-Methyl-3-isobutylxanthine co-treated with Indomethacin co-treated with bisphenol S] results in decreased expression of ITPR3 mRNA (PMID 28628672)
- [INS protein co-treated with Dexamethasone co-treated with 1-Methyl-3-isobutylxanthine co-treated with Indomethacin co-treated with bisphenol S] results in decreased expression of ITPRIPL2 mRNA (PMID 28628672)
- [INS protein co-treated with Dexamethasone co-treated with 1-Methyl-3-isobutylxanthine co-treated with Indomethacin co-treated with bisphenol S] results in decreased expression of JUP mRNA (PMID 28628672)
- [INS protein co-treated with Dexamethasone co-treated with 1-Methyl-3-isobutylxanthine co-treated with Indomethacin co-treated with bisphenol S] results in decreased expression of KAT2A mRNA (PMID 28628672)
- [INS protein co-treated with Dexamethasone co-treated with 1-Methyl-3-isobutylxanthine co-treated with Indomethacin co-treated with bisphenol S] results in decreased expression of KIAA0319L mRNA (PMID 28628672)
- [INS protein co-treated with Dexamethasone co-treated with 1-Methyl-3-isobutylxanthine co-treated with Indomethacin co-treated with bisphenol S] results in decreased expression of KIF2C mRNA (PMID 28628672)
- [INS protein co-treated with Dexamethasone co-treated with 1-Methyl-3-isobutylxanthine co-treated with Indomethacin co-treated with bisphenol S] results in decreased expression of KLHDC4 mRNA (PMID 28628672)
- [INS protein co-treated with Dexamethasone co-treated with 1-Methyl-3-isobutylxanthine co-treated with Indomethacin co-treated with bisphenol S] results in decreased expression of KLHL18 mRNA (PMID 28628672)
- [INS protein co-treated with Dexamethasone co-treated with 1-Methyl-3-isobutylxanthine co-treated with Indomethacin co-treated with bisphenol S] results in decreased expression of KLHL22 mRNA (PMID 28628672)
- [INS protein co-treated with Dexamethasone co-treated with 1-Methyl-3-isobutylxanthine co-treated with Indomethacin co-treated with bisphenol S] results in decreased expression of KRABD5 mRNA (PMID 28628672)
- [INS protein co-treated with Dexamethasone co-treated with 1-Methyl-3-isobutylxanthine co-treated with Indomethacin co-treated with bisphenol S] results in decreased expression of KRT34 mRNA (PMID 28628672)
- [INS protein co-treated with Dexamethasone co-treated with 1-Methyl-3-isobutylxanthine co-treated with Indomethacin co-treated with bisphenol S] results in decreased expression of LARP6 mRNA (PMID 28628672)
- [INS protein co-treated with Dexamethasone co-treated with 1-Methyl-3-isobutylxanthine co-treated with Indomethacin co-treated with bisphenol S] results in decreased expression of LDAF1 mRNA (PMID 28628672)
